Drug: Ornithine (INN)
KEGG drug D08302

[Properties]
  Formula: C5H12N2O2
  Exact mass: 132.0899
  Mol weight: 132.16

[Efficacy]
  Hepatoprotectant

[Comment]
  Same as: C00077

[Cross-references]
  CAS: 70-26-8
  PubChem: 96024989
  ChEBI: 15729
  PDB-CCD: ORN[PDBj]
  LigandBox: D08302
  J-GLOBAL: J9.177D
